Pathway figure: Genetic association, seasonal infections and autoimmune basis of narcolepsy.
Paper: Genetic association, seasonal infections and autoimmune basis of narcolepsy. Abinav Kumar Singh, et al. J Autoimmun. ;43:26-31. PMC4118764, Fig. 1
Candidate Homo sapiens genes, from OCR of the figure and alias matching: TRIB2, CXCL11, TRD, TRG, APC, CXCL10, PPBP, PF4, TRA, CXCL12, CXCL6, CXCL13, CXCL14, SCGB3A1, CXCL3, CXCL8, TRB, CXCL2, CXCL5, CXCL9, CXCL1

Caption: Possible pathway for a role of H1N1 seasonal infection and Pandemrix vaccination in onset of narcolepsy: the seasonal H1N1 influenza infection or the Pandemrix vaccine could stimulate auto-reactive T-cells or B-cells targeting towards hypocretin producing neurons via several different mechanisms. (i) Molecular mimicry of T-cells, it describes the activation of cross-reactive T-cells that recognize the H1N1 epitope and then the same T-cell (or a clone) migrates to the CNS, where it recognizes a antigen specific to hypocretin producing neurons (cross-reactivity). Activation of cross-reactive T cells results in release of cytokines and chemokines that recruits and activates macrophages, which mediates self-tissue damage. The subsequent release of hypocretin self antigen and their uptake by APCs perpetuate the autoimmune disease narcolepsy. (ii) H1N1 antigens or Pandemrix vaccine may cross-link the MHC and TCR molecules independent of antigen specificity and activates the cytotoxic T cells which are auto reactive and specific towards hypocretin producing neurons. (iii) Molecular mimicry involving B-cells and antibody mediated disease could also be involved, possibly targeting TRIB2 as a cross-reactive antigen. This process requires signals from activated T-cells (T-cell help). Bystander activation of resting auto-reactive B cells (iv) and T cells (v) as a result of general immune activation independent of specific antigens. Current results in narcolepsy research point towards a T-cell mechanism. APC: Antigen presenting cell; CNS: Central nervous system; H1N1: H1N1 influenza A virus or epitopes from adjuvant vaccines; MHC: Major histocompatibility complex; TCR: T-cell receptor; TRIB2: tribbles homologue 2.
